Organism: Ovis aries
Source: miRTarBase
Content: experimentally tested microRNA to target interactions; genes are those of the organism named

Repressed targets with strong evidence (2):
- KRT71 (keratin 71): Luciferase reporter assay, Western blotting, qRT-PCR (site AGAGGAGGCCCCUUCAUUUCU); PMID 34946965
- CUX1 (cut like homeobox 1): Luciferase reporter assay, Western blotting, qRT-PCR (site CUUGGGGACAGAGACCUCUCA); PMID 34946965

microRNA: oar-miR-143
